A KEGG BRITE hierarchy

Precursor biosynthesis
Transferase/Dehydrogenase
  K00790 murA; UDP-N-acetylglucosamine 1-carboxyvinyltransferase [EC:2.5.1.7]
  K00075 murB; UDP-N-acetylmuramate dehydrogenase [EC:1.3.1.98]
Amino acid ligase
  K01924 murC; UDP-N-acetylmuramate--alanine ligase [EC:6.3.2.8]
  K01925 murD; UDP-N-acetylmuramoylalanine--D-glutamate ligase [EC:6.3.2.9]
  K01928 murE; UDP-N-acetylmuramoyl-L-alanyl-D-glutamate--2,6-diaminopimelate ligase [EC:6.3.2.13]
  K05362 murE; UDP-N-acetylmuramoyl-L-alanyl-D-glutamate-L-lysine ligase [EC:6.3.2.7]
  K15792 murEF; MurE/MurF fusion protein [EC:6.3.2.13 6.3.2.10]
  K01798 alr-murF; Alr-MurF fusion protein [EC:5.1.1.1 6.3.2.10]
  K01921 ddl; D-alanine-D-alanine ligase [EC:6.3.2.4]
  K11693 femX, fmhB; peptidoglycan pentaglycine glycine transferase (the first glycine) [EC:2.3.2.16]
  K11694 femA; peptidoglycan pentaglycine glycine transferase (the second and third glycine) [EC:2.3.2.17]
  K11695 femB; peptidoglycan pentaglycine glycine transferase (the fourth and fifth glycine) [EC:2.3.2.18]
  K05363 murM; serine/alanine adding enzyme [EC:2.3.2.10]
  K12554 murN; alanine adding enzyme [EC:2.3.2.-]
Racemase
  K01775 alr; alanine racemase [EC:5.1.1.1]
  K01798 alr-murF; Alr-MurF fusion protein [EC:5.1.1.1 6.3.2.10]
  K01776 murI; glutamate racemase [EC:5.1.1.3]
Carboxypeptidase
  K01297 ldcA; muramoyltetrapeptide carboxypeptidase [EC:3.4.17.13]
Glycosyltransferase
  K01000 mraY; phospho-N-acetylmuramoyl-pentapeptide-transferase [EC:2.7.8.13]
  K02563 murG; UDP-N-acetylglucosamine--N-acetylmuramyl-(pentapeptide) pyrophosphoryl-undecaprenol N-acetylglucosamine transferase [EC:2.4.1.227]
Diphosphatase
  K06153 bacA; undecaprenyl-diphosphatase [EC:3.6.1.27]
  K19302 bcrC; undecaprenyl-diphosphatase [EC:3.6.1.27]
Flippase
  K03980 murJ, mviN; putative peptidoglycan lipid II flippase

Peptidoglycan biosynthesis and degradation
Glycosyltransferase/DD-Transpeptidase (Class A PBP)
  K05366 mrcA; penicillin-binding protein 1A [EC:2.4.99.28 3.4.16.4]
  K05365 mrcB; penicillin-binding protein 1B [EC:2.4.99.28 3.4.16.4]
  K05367 pbpC; penicillin-binding protein 1C [EC:2.4.99.28]
  K03693 pbp1b; penicillin-binding protein 1B
  K12555 pbp2A; penicillin-binding protein 2A [EC:2.4.99.28 3.4.16.4]
  K18770 pbpD; penicillin-binding protein 4 [EC:2.4.99.28 3.4.16.4]
  K21464 pbpG; penicillin-binding protein 2D [EC:2.4.99.28 3.4.16.4]
DD-Transpeptidase (Class B PBP)
  K05515 mrdA; penicillin-binding protein 2 [EC:3.4.16.4]
  K03587 ftsI; cell division protein FtsI (penicillin-binding protein 3) [EC:3.4.16.4]
  K02545 mecA; penicillin-binding protein 2 prime [EC:3.4.16.4]
  K12552 pbpA; penicillin-binding protein 1 [EC:3.4.-.-]
  K12553 pbp3; penicillin-binding protein 3 [EC:3.4.-.-]
  K00687 pbp2B, penA; penicillin-binding protein 2B
  K12556 pbp2X; penicillin-binding protein 2X
  K08724 pbpB; penicillin-binding protein 2B
  K18149 pbp5, pbp4, pbp3; penicillin-binding protein
  K08384 spoVD; stage V sporulation protein D (sporulation-specific penicillin-binding protein)
  K21465 pbpA; penicillin-binding protein A
  K21466 pbpH; penicillin-binding protein H
  K21467 pbpC; penicillin-binding protein 3
  K21468 pbpI; penicillin-binding protein 4B
  K05364 pbpA; penicillin-binding protein A
DD-Carboxypeptidase/DD-Endopeptidase (Low molecular weight PBP)
  K07258 dacC, dacA, dacD; serine-type D-Ala-D-Ala carboxypeptidase (penicillin-binding protein 5/6) [EC:3.4.16.4]
  K07259 dacB; serine-type D-Ala-D-Ala carboxypeptidase/endopeptidase (penicillin-binding protein 4) [EC:3.4.16.4 3.4.21.-]
  K18988 ampH; serine-type D-Ala-D-Ala carboxypeptidase/endopeptidase [EC:3.4.16.4 3.4.21.-]
  K21469 pbp4b; serine-type D-Ala-D-Ala carboxypeptidase [EC:3.4.16.4]
  K07262 pbpG; serine-type D-Ala-D-Ala endopeptidase (penicillin-binding protein 7) [EC:3.4.21.-]
Glycosyltransferase
  K03814 mtgA; peptidoglycan glycosyltransferase [EC:2.4.99.28]
  K12551 sgtA; monofunctional glycosyltransferase [EC:2.4.99.28]
  K04478 sgtB; monofunctional glycosyltransferase [EC:2.4.99.28]
  K03588 ftsW, spoVE, rodA; peptidoglycan glycosyltransferase [EC:2.4.99.28]
  K05837 rodA, mrdB; peptidoglycan glycosyltransferase [EC:2.4.99.28]
Transpeptidase
  K19236 ldtA_B_C_E, erfK; L,D-transpeptidase
  K21470 ldtD; L,D-transpeptidase
  K28919 dpaA; peptidoglycan meso-diaminopimelic acid protein amidase A [EC:3.4.-.-]
Carboxypeptidase
  K08641 vanX; zinc D-Ala-D-Ala dipeptidase [EC:3.4.13.22]
  K07260 vanY; zinc D-Ala-D-Ala carboxypeptidase [EC:3.4.17.14]
  K18866 vanXY; zinc D-Ala-D-Ala dipeptidase/carboxypeptidase [EC:3.4.13.22 3.4.17.14]
  K08640 E3.4.17.14; zinc D-Ala-D-Ala carboxypeptidase [EC:3.4.17.14]
Endopeptidase
  K07261 mepA; penicillin-insensitive murein DD-endopeptidase [EC:3.4.24.-]
  K19303 mepH; murein DD-endopeptidase [EC:3.4.-.-]
  K13694 mepS, spr; murein DD-endopeptidase / murein LD-carboxypeptidase [EC:3.4.-.- 3.4.17.13]
  K19304 mepM; murein DD-endopeptidase [EC:3.4.24.-]
  K19224 lytE, cwlF; peptidoglycan DL-endopeptidase LytE [EC:3.4.-.-]
  K19223 lytF, cwlE; peptidoglycan DL-endopeptidase LytF [EC:3.4.-.-]
  K21471 cwlO; peptidoglycan DL-endopeptidase CwlO [EC:3.4.-.-]
  K19220 cwlS; peptidoglycan DL-endopeptidase CwlS [EC:3.4.-.-]
  K21472 lytH; peptidoglycan LD-endopeptidase LytH [EC:3.4.-.-]
  K17733 cwlK; peptidoglycan LD-endopeptidase CwlK [EC:3.4.-.-]
  K21473 ripA; peptidoglycan DL-endopeptidase RipA [EC:3.4.-.-]
  K21474 ripB; peptidoglycan DL-endopeptidase RipB [EC:3.4.-.-]
  K08259 lytM; lysostaphin [EC:3.4.24.75]
Sortase
  K07284 srtA; sortase A [EC:3.4.22.70]
  K08600 srtB; sortase B [EC:3.4.22.71]
  K24447 artA; archaeosortase A [EC:3.4.22.-]
Lytic transglycosylase
  K08309 slt; peptidoglycan lytic transglycosylase [EC:4.2.2.29]
  K08304 mltA; peptidoglycan lytic transglycosylase A [EC:4.2.2.29]
  K08305 mltB; peptidoglycan lytic transglycosylase B [EC:4.2.2.29]
  K08306 mltC; peptidoglycan lytic transglycosylase C [EC:4.2.2.29]
  K08307 mltD, dniR; peptidoglycan lytic transglycosylase D [EC:4.2.2.29]
  K08308 mltE, emtA; peptidoglycan lytic transglycosylase E [EC:4.2.2.29]
  K18691 mltF; peptidoglycan lytic transglycosylase F [EC:4.2.2.29]
  K07082 mltG; peptidoglycan lytic transglycosylase G [EC:4.2.2.29]
  K03642 rlpA; peptidoglycan lytic transglycosylase [EC:4.2.2.29]
  K27245 sleB; peptidoglycan lytic transglycosylase [EC:4.2.2.29]
  K06381 spoIID; stage II sporulation protein D (peptidoglycan lytic transglycosylase) [EC:4.2.2.29]
Amidase
  K01448 amiABC; N-acetylmuramoyl-L-alanine amidase [EC:3.5.1.28]
  K11066 amiD; N-acetylmuramoyl-L-alanine amidase [EC:3.5.1.28]
  K03806 ampD; N-acetyl-anhydromuramoyl-L-alanine amidase [EC:3.5.1.28]
Structural protein
  K06078 lpp; murein lipoprotein

Name of this hierarchy: Peptidoglycan Biosynthesis and Degradation Proteins
KEGG BRITE hierarchy ko01011
